Mitochondrial-Endoplasmic Reticulum Communication-Mediated Oxidative Stress and Autophagy
Mitochondrial-Endoplasmic Reticulum Communication-Mediated Oxidative Stress and Autophagy. Xiaoqing Liu, et al. Biomed Res Int. 2022;2022:6459585. PMC9509228, F2

Mitochondria-endoplasmic communication-mediated autophagy. Mitochondria and endoplasmic reticulum can control the distance between the two organelles through PTPIP51 and VAPB protein, thereby affecting the Ca2+ exchange between mitochondria and endoplasmic reticulum. Ca2+ is the second messenger in cells, and its content can regulate the degree of oxidative stress and autophagy of mitochondria and endoplasmic reticulum. (1) When oxidative stress occurs, the mitochondrial membrane potential decreases, PINK/parkin pathway is activated, and membrane proteins are ubiquitinated. Ubiquitinated membrane proteins bind to LC3 and p62 to localize autophagosomes to damaged mitochondria. (2) Mitochondria can also activate ULK1 complex and PIK3C3 complex by phosphorylating Beclin1 and inhibiting mTOR to enhance the expression of autophagy genes and promote the formation of autophagosomes. (3) The FUNDC1 receptor on the mitochondrial membrane has a good affinity with ULK1 and can bind to it to induce mitochondrial autophagy. (4) The endoplasmic reticulum-unfolded protein response can phosphorylate eIF2α by activating PERK, thereby promoting the expression of autophagy-related genes and enhancing the transcription of CHOP, thereby recruiting autophagosomes. IRE1 can also increase the expression of CHOP transcription factors by activating JNK. ATF6 can upregulate the activity of death-related proteases, phosphorylate Beclin1, and induce autophagy. (5) Increased Ca2+ in the cytoplasm can activate CAMK2B, thereby activating AMPK and inhibiting the phosphorylation of mTOR. (6) The combination of FAM134B and LC3 accelerates the fragmentation of damaged endoplasmic reticulum and promotes the formation of autophagic membranes.

Possible Homo sapiens genes, matched automatically to the figure's text: GABARAP, FUNDC1, CAMK2B, BNIP3, MTOR, ATF6, PIK3C3, TRAF2, EIF2A
